# HypR regulon

Organism: Aeromonas hydrophila subsp. hydrophila ATCC 7966
Source: RegPrecise 3
Regulator type: Transcription factor
Regulation mode: activator (repressor)
Size: 3 genes in 2 operons
Method: comparative genomics reconstruction; positions are relative to the first gene's start codon

Regulated operons:
- putA. Sites: ATTGTATACAAA at -205 (score 5.2); ATTGTATACATT at -78 (score 4.9). Genes: putA (AHA_0776): Proline dehydrogenase (EC 1.5.99.8) (Proline oxidase) / Delta-1-pyrroline-5-carboxylate dehydrogenase (EC 1.5.1.12).
- hypR-ampP. Site: ACTTTATACAAT at -47 (score 4.4). Genes: hypR (AHA_0564): Predicted regulator for proline and hydrohyproline utilization, GntR family; ampP (AHA_0563): Xaa-Pro aminopeptidase (EC 3.4.11.9).

Biological process: Proline and 4-hydrohyproline utilization
Effector: Proline; 4-hydroxyproline
Regulator family: GntR/Others
Regulator locus tag: AHA_0564
Regulog: HypR - Psychromonadaceae/Aeromonadales
